Arhgdia (Rho GDP dissociation inhibitor alpha)
Mus musculus, PhosphoSitePlus regulatory sites

Protein type: Apoptosis; Cell adhesion; Cell development/differentiation; G protein regulator, misc.; Motility/polarity/chemotaxis
UniProt: Q99PT1

Modified sites with a known effect (2):
- S96 phosphorylation: DLTGDLEsFKKQSFV | domain Rho_GDI | function: activity, induced; molecular association, regulation | protein binding: RHOG (disrupted); GIPC1 (disrupted) | note: ternary complex with syndecan 4 | PMID 19581409
- S101 phosphorylation: LESFKKQsFVLKEGV | domain Rho_GDI | function: intracellular localization; enzymatic activity, induced | note: induces Rac1 activity and GLUT4 translocation | PMID 37364105
